Inorganic nutrients metabolism

Organism: Oryza sativa
Source: Plant Reactome R-OSA-5368291; GO: metabolic process (GO:0008152)

Parent pathway: Metabolism and regulation
Contains the pathways:
- Ammonia assimilation cycle
- Cyanate degradation
- Nitrate assimilation
- Sulfate activation for sulfonation
- Thiosulfate disproportionation III (rhodanese)
- Response to iron deficiency

Genes (sub-pathways included) (57): CYN, DMAS1, GLN1-1, GLN1-2, GLN1-3, GLN2, GLU, IDEF1, IRT1, IRT2, LOC4330161, LOC4332187, LOC4332607, LOC4333669, LOC4343589, LOC4344361, LOC9268232, LOC_OS08G32780.1, LOC_Os01g45274, LOC_Os04g33660, LOC_Os08g32840, LOC_Os08g36680, METK3, NAS2, NAS3, NIA1, NRAMP1, Os01g0207300, Os01g0681900, Os02T0649900, Os02T0650300, Os02g0167100, Os02g0306401, Os02g0533300, Os02g0770800, Os03T0237100, Os03T0307200, Os03T0667500, Os03g0743900, Os05g0426200, Os07T0559400, Os07T0689600, Os07g0559400, Os08g0423500, Os08g0468700, Os08g0470200, Os09g0454500, Os09g0464000, Os11g0134900, Os11g0135000, Os11g0153200, Os12g0153500, SAM1, SAM2, YSL15, YSL16, YSL2
Oryza sativa Indica Group genes: OsI_14602